Olfr484 (MGI:MGI:3030318)
GO-CAM causal activity model. Organism: Mus musculus.

Annotated activities:
- Or5p60 acts causally upstream of or within sensory perception of smell [sequence alignment: PMID 14611657]
- Or5p60 acts causally upstream of or within G protein-coupled receptor signaling pathway [sequence alignment: PMID 14611657]
- Or5p60 has olfactory receptor activity [sequence alignment: PMID 14611657]
Other statements:
- Or5p60 (located in membrane) [sequence alignment: PMID 14611657]